# YWHAE
Organism: Homo sapiens
Identifier: P62258
Protein name: 14-3-3 protein epsilon

Regulation collected from pathway and interaction resources:
1. AKT1 (RAC-alpha serine/threonine-protein kinase) activates YWHAE [ACSN, Wang; PMID 10722653, 10949026, 11715018, 11756412, 11923280, 15169778, 15808505, 16697215, 17052453, 17680028, 18372248, 18570873, 18636226, 20138985, 20214616, 20398329, 20832730, 9812896]
2. RAF1 (RAF proto-oncogene serine/threonine-protein kinase) activates YWHAE [HINT, HPRD, IntAct, Lit-BM-17, PhosphoPoint, SPIKE, Wang; PMID 25852190, 32707033, 35271311, 36931259, 37045861, 7644510, 15459208, 8702721, 11697890, 16041367, 16093354, 17979178, 19608861, 16189514]
3. CALM1 (Calmodulin-1) acts on YWHAE [ACSN, HPRD, Lit-BM-17, SPIKE; PMID 11796223, 14741051, 15036616, 17593948, 18235236, 19136967, 19608982, 2550447, 10088721, 16189514]
4. YWHAB (14-3-3 protein beta/alpha) activates YWHAE [DIP, HINT, HPRD, IntAct, Lit-BM-17, SPIKE, Wang; PMID 17085597, 24255178, 30135474, 33961781, 35271311, 36931259, 37336883, 12507503, 20936779, 17979178]
5. YWHAZ (14-3-3 protein zeta/delta) activates YWHAE [DOMINO, HINT, HPRD, IntAct, Lit-BM-17, SPIKE, Wang; PMID 16376338, 26496610, 33961781, 35271311, 36931259, 21988832, 17979178, 19766566, 20618440, 20936779]
6. CALM2 (Calmodulin-2) acts on YWHAE [ACSN, Lit-BM-17; PMID 11796223, 14741051, 15036616, 17593948, 18235236, 19136967, 19608982, 2550447, 10088721]
7. CALM3 (Calmodulin-3) acts on YWHAE [ACSN, Lit-BM-17; PMID 11796223, 14741051, 15036616, 17593948, 18235236, 19136967, 19608982, 2550447, 10088721]
8. IGF1R (Insulin-like growth factor 1 receptor) activates YWHAE [ACSN, DOMINO, HPRD, IntAct, Lit-BM-17, PhosphoPoint, SPIKE; PMID 10826997, 12175651, 12444011, 12767520, 16931767, 19030972, 21540285, 9111084, 36931259]
9. YWHAQ (14-3-3 protein theta) activates YWHAE [DIP, HINT, InnateDB, IntAct, Lit-BM-17, SPIKE, Wang; PMID 17085597, 33961781, 35271311, 36931259, 21827211, 20936779, 21988832, 17979178, 20618440]
10. YWHAG (14-3-3 protein gamma) activates YWHAE [DIP, HINT, HPRD, IntAct, Lit-BM-17, SPIKE, Wang; PMID 17085597, 33961781, 35271311, 36931259, 12507503, 20936779, 21988832, 17979178]
11. YWHAH (14-3-3 protein eta) activates YWHAE [HINT, HPRD, IntAct, Lit-BM-17, SPIKE, Wang; PMID 26496610, 33961781, 35271311, 36931259, 12507503, 7615088, 20936779, 17979178]
12. MAP3K3 (Mitogen-activated protein kinase kinase kinase 3) acts on YWHAE [CancerCellMap, HINT, HPRD, IntAct, Lit-BM-17, NetPath, PhosphoPoint, SPIKE, Wang; PMID 14743216, 12392720, 16407301, 35271311, 36931259, 9452471, 16189514]
13. TP53 (Cellular tumor antigen p53) acts on YWHAE [ACSN, Lit-BM-17; PMID 20066118, 20182602, 20457558, 21340684, 6396087, 18812399, 23443559]
14. CDK16 (Cyclin-dependent kinase 16) acts on YWHAE [HINT, HPRD, IntAct, PhosphoPoint, SPIKE; PMID 25852190, 32707033, 35271311, 12154078, 36931259, 16189514]
15. BRAF (Serine/threonine-protein kinase B-raf) activates YWHAE [HINT, IntAct, Wang; PMID 32707033, 33961781, 35271311, 35512704, 36931259]
16. MAP3K2 (Mitogen-activated protein kinase kinase kinase 2) acts on YWHAE [HINT, HPRD, IntAct, PhosphoPoint; PMID 26496610, 32707033, 35271311, 9452471, 36931259]
17. CASP3 (Caspase-3) acts on YWHAE [ACSN, HPRD, SPIKE; PMID 12426317, 12657644, 15071501, 16189514]
18. MAP3K1 (Mitogen-activated protein kinase kinase kinase 1) acts on YWHAE [HINT, IntAct, PhosphoPoint, SPIKE; PMID 14743216, 35271311, 9452471, 17145710]
19. BCR (Breakpoint cluster region protein) acts on YWHAE [HINT, HPRD, PhosphoPoint; PMID 35271311, 36931259, 16045749]
20. DYRK1A (Dual specificity tyrosine-phosphorylation-regulated kinase 1A) acts on YWHAE [DOMINO, HINT, HPRD, IntAct, PhosphoPoint, SPIKE; PMID 15369779, 36931259, 36950384]
21. MAP3K5 (Mitogen-activated protein kinase kinase kinase 5) acts on YWHAE [HINT, HPRD, IntAct, PhosphoPoint, SPIKE; PMID 15023544, 35271311, 17145710]
22. RIPK3 (Receptor-interacting serine/threonine-protein kinase 3) acts on YWHAE [PhosphoPoint, SPIKE; PMID 14743216, 17145710]
23. SRC (Proto-oncogene tyrosine-protein kinase Src) acts on YWHAE [HPRD, PhosphoPoint, SPIKE; PMID 8702721, 16189514]
24. ATG9A (Autophagy-related protein 9A) activates YWHAE [SIGNOR; PMID 25266655]
25. CDK11B (Cyclin-dependent kinase 11B) acts on YWHAE [HPRD, PhosphoPoint; PMID 15883043]
26. KSR1 (Kinase suppressor of Ras 1) activates YWHAE [IntAct, Wang; PMID 36931259]
27. MAP3K10 (Mitogen-activated protein kinase kinase kinase 10) acts on YWHAE [HPRD, PhosphoPoint; PMID 9427749]
28. MAPK8 (Mitogen-activated protein kinase 8) activates YWHAE [ACSN, Wang; PMID 15071501]
29. MST1R (Macrophage-stimulating protein receptor) acts on YWHAE [CancerCellMap, HPRD, NetPath, PhosphoPoint, Wang; PMID 12919677]
30. PLK2 (Serine/threonine-protein kinase PLK2) acts on YWHAE [PhosphoSite, iPTMnet; PMID 22828320]
31. SFN (14-3-3 protein sigma) activates YWHAE [IntAct, Wang; PMID 36931259]
32. TBK1 (Serine/threonine-protein kinase TBK1) activates YWHAE [InnateDB, PhosphoNetworks, Wang; PMID 20462248]
33. Signalling regulators without a cited paper, each activates YWHAE: CSNK1A1, CSNK1D, CSNK1E, CSNK1G1, CSNK1G2, CSNK1G3, HRAS, KRAS, NRAS, PLK1, PPP2CA, PPP2R1A, PPP2R2A, PRKCA, SCYL2, TYK2 [Wang]; PRKACA, RPS6KB1 [PhosphoNetworks, Wang]
34. Signalling regulators without a cited paper, each inhibits YWHAE: MAPK1, MAPK3, PIN1, PPP2R2B [Wang]
35. Signalling regulators without a cited paper, each acts on YWHAE: PLK3 [PhosphoSite, iPTMnet]
36. PPARD (Peroxisome proliferator-activated receptor delta) induces transcription of YWHAE [ExTRI, GEREDB, NTNU.Curated, PAZAR, TFactS; PMID 17303761, 17409426, 18678619, 16645156]
37. PPARG (Peroxisome proliferator-activated receptor gamma) induces transcription of YWHAE [ExTRI, GEREDB, NTNU.Curated; PMID 19221220, 20127524]
38. AR (Androgen receptor) regulates transcription of YWHAE [HTRIdb; PMID 20610535]
39. hsa-miR-29b targets the mRNA of YWHAE [miRTarBase; PMID 35928803]
40. hsa-miR-6778-5p targets the mRNA of YWHAE [miRTarBase; PMID 32142918]
41. hsa-miR-6891-5p targets the mRNA of YWHAE [miRTarBase; PMID 38361148]
42. Phosphorylation at Thr208 by PLK2 [PhosphoSite]; PLK3 [PhosphoSite]
43. Binding partners, no direction known: ABL1 [HINT, HPRD, IntAct, SPIKE; PMID 15696159, 25852190, 35271311, 36931259, 17145710]; ABLIM1 [HINT, IntAct; PMID 35271311, 36931259]; ADRM1 [DOMINO, SPIKE; PMID 16990800]; ARHGEF2 [HINT, HPRD, IntAct, SPIKE; PMID 35271311, 36931259, 14970201, 16189514]; ATXN1 [DOMINO, HINT, HPRD, InnateDB, IntAct, LMPID, Lit-BM-17, SPIKE; PMID 12757707, 35271311, 23275563, 32814053, 20037628, 16713569]; BAD [HINT, HPRD, IntAct, Lit-BM-17, SPIKE; PMID 11697890, 33961781, 36931259, 9369453, 20936779, 21988832, 17979178, 16189514]; BAIAP2 [HINT, IntAct; PMID 35271311, 36931259]; BEX3 [HPRD, KEGG, SPIKE; PMID 11278287, 16189514]; CAP2 [SPIKE; PMID 20936779]; CBL [HINT, IntAct; PMID 35271311, 36931259, 11697890]; CBY1 [HINT, IntAct; PMID 18573912, 35271311]; CDC25A [DIP, DOMINO, HINT, HPRD, IntAct, Lit-BM-17, SPIKE; PMID 7644510, 14559997, 35271311, 16189514]; CDC25B [DIP, DOMINO, HINT, HPRD, IntAct, LMPID, Lit-BM-17, SPIKE, Wang; PMID 7644510, 15173315, 10713667, 35271311, 12871587, 36931259, 20801879]; CDC25C [BioGRID, HINT, IntAct, Wang; PMID 10330186, 19331823, 27880917, 35271311, 36931259]; CDK14 [HINT, HPRD, IntAct, Lit-BM-17, SPIKE; PMID 16775625, 36931259, 17145710]; CDK17 [HINT, IntAct; PMID 35271311, 36931259]; CDK18 [HINT, IntAct; PMID 35271311, 36931259]; CEP95 [HINT, IntAct, SPIKE; PMID 35271311, 20936779]; CGNL1 [SPIKE; PMID 20936779]; CHAF1A [HINT, IntAct, SPIKE; PMID 35271311, 20936779]; CLASP1 [HINT, IntAct, Wang; PMID 35271311, 36931259]; CLASP2 [HINT, IntAct; PMID 35271311, 36931259]; CRTC1 [HINT, IntAct; PMID 35271311, 36931259]; EIF4B [HINT, InnateDB; PMID 20462248, 36931259]; EXO1 [HINT, Lit-BM-17; PMID 21533173, 22222486, 35271311]; FAM13B [SPIKE; PMID 20936779]; FOXO1 [HINT, IntAct, Wang; PMID 35271311, 36931259]; FOXO3 [HINT, IntAct; PMID 20562859, 35271311, 35874228, 36931259]; GPRIN2 [HPRD, SPIKE; PMID 16189514]; GRAP2 [HPRD, SPIKE; PMID 16189514]
44. Binding partners, no direction known: HDAC4 [HINT, HPRD, HuRI, InnateDB, IntAct, LMPID, Lit-BM-17, SPIKE; PMID 11114197, 11486037, 11504882, 17470459, 18045992, 23752268, 35271311, 20936779, 36931259, 10869435, 17979178, 19608861]; HDAC5 [HINT, HPRD, IntAct; PMID 10737771, 10869435, 11114197, 23752268, 35271311]; HDAC9 [BioGRID, Lit-BM-17, SPIKE; PMID 15166223, 20936779]; HIVEP2 [SPIKE; PMID 20936779]; HNRNPC [HINT, InnateDB; PMID 16260042, 20462248]; HSF1 [HINT, HPRD; PMID 12917326, 15364926]; HSP90AA1 [HINT, InnateDB, Wang; PMID 20462248, 31273033]; IRAG2 [SPIKE; PMID 20936779]; IRS1 [DOMINO, HINT, HPRD, IntAct, LMPID, Lit-BM-17, SPIKE; PMID 9111084, 9312143, 36931259]; IRS2 [HINT, HPRD; PMID 36931259, 9312143]; IRS4 [HINT, IntAct; PMID 36931259]; ITPRID2 [HINT, IntAct, SPIKE; PMID 35271311, 20936779]; KCNH2 [HPRD, Lit-BM-17; PMID 11953308]; KIAA0232 [SPIKE; PMID 20936779]; KIAA0930 [HINT, IntAct; PMID 33961781, 35271311, 36931259]; KIF1B [HINT, IntAct; PMID 35271311, 36931259]; KIF1C [HINT, HPRD, IntAct, Lit-BM-17, SPIKE; PMID 30217970, 35271311, 36931259, 10559254, 21988832, 17979178, 19608861, 16189514]; KLC2 [HINT, IntAct; PMID 35271311, 36931259]; KLC3 [HINT, IntAct; PMID 33961781, 35271311, 36931259]; KLC4 [HINT, IntAct; PMID 30217970, 35271311, 36931259]; KRT18 [HPRD, SPIKE; PMID 9524113, 16189514]; LARP1 [HINT, IntAct; PMID 35271311, 36931259]; LRRK2 [HINT, IntAct; PMID 20642453, 23075850]; MARK2 [HINT, SPIKE; PMID 32707033, 35271311, 36931259, 17145710]; MARK3 [HINT, IntAct, SPIKE; PMID 32707033, 35271311, 36931259, 17145710]; MDM4 [HINT, HPRD, IntAct, LMPID, SPIKE; PMID 16227609, 16511560, 18356162, 16511572, 36931259, 16943424]; MLF1 [HINT, Lit-BM-17; PMID 22151054]; MSL2 [SPIKE; PMID 20936779]; MT-CO2 [SPIKE; PMID 20936779]; MYH10 [SPIKE; PMID 20936779]
45. Binding partners, no direction known: NDE1 [HINT, Wang; PMID 25332407, 35271311]; NEDD4L [HINT, IntAct; PMID 35271311, 36931259]; PAK4 [HINT, IntAct; PMID 29100370, 32707033, 35271311, 36931259]; PAK6 [HINT, IntAct; PMID 32707033, 33961781, 36931259]; PCM1 [HINT, Wang; PMID 26616734, 30217970, 36931259]; PLEKHA7 [HINT, IntAct; PMID 28877994, 35271311, 36931259]; PNLIP [SPIKE; PMID 20936779]; PPFIBP1 [HINT, IntAct; PMID 35271311, 36931259]; PRKCG [HPRD, SPIKE; PMID 15459208]; RAB11FIP2 [HINT, HuRI, IntAct; PMID 35271311, 32296183]; RAP1GAP2 [SPIKE; PMID 20936779]; RASAL3 [SPIKE; PMID 20936779]; RGS3 [HPRD, SPIKE; PMID 11985497, 16189514]; RICTOR [HINT, IntAct; PMID 19935711, 35271311]; RIN1 [HINT, HPRD, IntAct, SPIKE; PMID 11784866, 33961781, 9144171, 16189514]; SAMD4B [HINT, IntAct; PMID 33961781, 35271311, 36931259]; SH3BP4 [HINT, IntAct, SPIKE; PMID 35271311, 20936779]; SIK1 [IntAct, SPIKE, Wang; PMID 36931259, 17145710]; SIK3 [HINT, Wang; PMID 35271311, 36931259]; SLC8A1 [HPRD, LMPID; PMID 16679322]; SORBS2 [HINT, HPRD, SPIKE; PMID 36931259, 16189514, 17145710]; STAC [DOMINO, HINT, IntAct, Lit-BM-17; PMID 16260042, 33961781]; TBC1D3F [SPIKE; PMID 20936779]; TBC1D4 [HINT, IntAct; PMID 33961781, 35271311, 36931259]; TESK2 [HINT, IntAct; PMID 32707033, 35271311, 36931259]; TFDP2 [HPRD, SPIKE; PMID 16482218]; TFEB [HINT, IntAct; PMID 33961781, 35271311, 36931259]; TGFB1 [HPRD, SPIKE; PMID 11172812, 16189514]; TLK1 [SPIKE; PMID 20936779]; TNFAIP3 [HPRD, Lit-BM-17; PMID 8702721, 21988832]
46. Binding partners, no direction known: TNK1 [HINT, IntAct; PMID 25852190, 32707033, 36931259]; TSC2 [HINT, HPRD, InnateDB, IntAct, SPIKE; PMID 12438239, 16636147, 35271311]; TUBB [InnateDB, Wang; PMID 20462248]; TUBB4B [InnateDB, Wang; PMID 20462248]; USP8 [BioGRID, HINT, IntAct; PMID 25675982, 25485838, 35271311, 36931259]; WNK1 [HINT, IntAct, SPIKE; PMID 35271311, 20936779, 36931259]; WWTR1 [BioGRID, HINT, HPRD, IntAct, Lit-BM-17, SPIKE; PMID 25961935, 16099986, 18227151, 33961781, 11118213, 20936779, 21189257, 16189514]; YAP1 [HINT, IntAct; PMID 24255178, 24366813, 25751139, 35271311, 36931259]; YWHAE [DIP, HINT, IntAct, NetPath; PMID 17085597, 34111400, 37336884, 38605029, 20936779, 19996099]; ZNF839 [SPIKE; PMID 20936779]

Intercellular roles and location: intracellular
NetPath pathways: Alpha6 Beta4 Integrin; Hedgehog; Tumor necrosis factor (TNF) alpha